EC 3.2.2.21: DNA-3-methyladenine glycosylase II (BRENDA) (part 1 of 2)
Reaction: hydrolysis of alkylated DNA, releasing 3-methyladenine, 3-methylguanine, 7-methylguanine and 7-methyladenine
Class: Hydrolases > Glycosylases > Hydrolysing N-glycosyl compounds
Synonyms: 3-methyladenine DANN glycosylase II, 3-methyladenine DNA glycosylase II, 3-methyladenine-DNA glycosidase II, 3-methyladenine-DNA glycosylase II, AAG, ALK, AlkA, AlkA protein, AlkA1, AlkA2, AlkD, alkylpurine-DNA-N-glycosylase, ANPG, deoxyribonucleate 3-methyladenine glycosidase II, DNA glycosylase, DNA-3-methyladenine glycosidase II, helix-hairpin-helix DNA glycosylase, m3A DNA glycosylase II, MAG, Mag1 protein, MPG, N-methylpurine-DNA glycosylase, TagII

Evensen, G.; Seeberg, E. Adaptation to alkylation resistance involves the induction of a DNA glycosylase (1982), Nature, 296, 773-775.
Organisms: Escherichia coli
Natural substrates and products: alkylated DNA + H2O -> 3-methyladenine + 7-methylguanine + O2-methylthymine + O2-methylcytosine + DNA
Activators (+): N-methyl-N'-nitro-N-nitrosoguanidine

Karran, P.; Hjelmgren, T.; Lindahl, T. Induction of a DNA glycosylase for N-methylated purines is part of the adaptive response to alkylating agents (1982), Nature, 296, 770-773.
Organisms: Escherichia coli, no activity in Escherichia coli
Protein: tagA mutant BK2114 [Escherichia coli]; alk mutants [no activity in Escherichia coli]
Natural substrates and products: alkylated DNA + H2O -> 3-methyladenine + 7-methylguanine + O2-methylthymine + O2-methylcytosine + DNA [Escherichia coli]
Activators (+): N-methyl-N'-nitro-N-nitrosoguanidine (MNNG, good inducer of the enzyme, methylmethanesulfonate is less effective and 4-nitroquinoline-1-oxide has no effect) [Escherichia coli]
Inhibitors (-): resistant to product inhibition by free 3-methyladenine [Escherichia coli]
Molecular weight: 27000 Da (gel filtration) [Escherichia coli]
Thermal stability: 48 °C (relatively heat resistant) [Escherichia coli]
Purification: partially [Escherichia coli]
Names used: m3A DNA glycosylase II [Escherichia coli]

Thomas, L.; Yang, C.H.; Goldthwait, D.A. Two DNA glycosylases in Escherichia coli which release primarily 3-methyladenine (1982), Biochemistry, 21, 1162-1169.
Organisms: Escherichia coli, Escherichia coli BW 9062
Natural substrates and products: alkylated DNA + H2O -> 3-methyladenine + 7-methylguanine + O2-methylthymine + O2-methylcytosine + DNA [Escherichia coli]
Substrates and products: 3-methyladenine residues in alkylated DNA + H2O -> 3-methyladenine + DNA [Escherichia coli]; 7-methylguanine residues in alkylated DNA + H2O -> 7-methylguanine + DNA [Escherichia coli]; alkylated DNA + H2O -> 3-methyladenine + 7-methylguanine + 7-methyladenine + DNA [Escherichia coli]; DNA treated with beta-[3H]propiolactone + H2O -> N1-(carboxyethyl)adenine + N7-(carboxymethyl)guanine [Escherichia coli]; enzyme releases N1-(carboxyethyl)adenine and N7-(carboxymethyl)guanine from DNA treated with beta-propiolactone, but does not release the aflatoxin B-1 adduct at N-7 of guanine, release of 3-methyladenine from single-stranded DNA is 9% of the rate from double-stranded DNA, enzyme will not release 2,6-diamino-4-hydroxy-5-(N-methylformamido)pyrimidine, the alkali-induced derivative of 7-methylguanine, in which the imidazole ring is opened [Escherichia coli, Escherichia coli BW 9062]
Metals and ions: Mg2+ (stimulated by 1 mM) [Escherichia coli]
Activators (+): spermidine (stimulates activity) [Escherichia coli]
Inhibitors (-): apurinic-DNA [Escherichia coli]; Double-stranded DNA [Escherichia coli]; resistant to product inhibition by free 3-methyladenine [Escherichia coli]; N-ethylmaleimide (1 mM, 24% inhibition) [Escherichia coli]; NaCl [Escherichia coli]
KM: 0.0000092 mM for 3-methyladenine residues in alkylated DNA (pH 8.0, 37°C, release of 3-methyladenine) [Escherichia coli]; 0.000011 mM for 7-methylguanine residues in alkylated DNA (pH 8.0, 37°C, release of 7-methylguanine) [Escherichia coli]
Molecular weight: 27000 Da (gel filtration) [Escherichia coli]
pH optimum: 7-9 [Escherichia coli]
pI: 7.3-7.4 (isoelectric focusing) [Escherichia coli]
Thermal stability: 48 °C (50% inactivation requires 65 min) [Escherichia coli]
Purification: partially [Escherichia coli]

Clarke, N.D.; Kvaal, M.; Seeberg, E. Cloning of Escherichia coli genes encoding 3-methyladenine DNA glycosylases I and II (1984), Mol. Gen. Genet., 197, 368-372.
Organisms: Escherichia coli
Protein: K12 derivatives
Natural substrates and products: alkylated DNA + H2O -> 3-methyladenine + 7-methylguanine + O2-methylthymine + O2-methylcytosine + DNA (inducible pathway for repair of DNA damaged by simple alkylating agents such as methylmethanesulfonate and N-methyl-N'-nitro-N-nitrosoguanidine)
Substrates and products: alkylated DNA + H2O -> 3-methyladenine + 7-methylguanine + O2-methylthymine + O2-methylcytosine + DNA
Cloning: alkAg+ gene cloned and sequenced

Riazuddin, S.; Athar, A.; Ahmed, Z.; Lali, S.M.; Sohail, A. DNA glycosylase enzymes induced during chemical adaptation of M. luteus (1987), Nucleic Acids Res., 15, 6607-6624.
Organisms: Escherichia coli, Micrococcus luteus
Natural substrates and products: alkylated DNA + H2O -> 3-methyladenine + 7-methylguanine + O2-methylthymine + O2-methylcytosine + DNA [Escherichia coli]; alkylated DNA + H2O -> 3-methyladenine + 7-methylguanine + O2-methylthymine + O2-methylcytosine + DNA (cellular repair of alkylated DNA base modifications) [Micrococcus luteus]
Substrates and products: alkylated DNA + H2O -> 3-methyladenine + 7-methylguanine + O2-methylthymine + O2-methylcytosine + DNA [Micrococcus luteus]; alkylated DNA + H2O -> 3-methyladenine + 3-methylguanine + 7-methyladenine + 7-methylguanine + DNA [Micrococcus luteus]; no activity on O2-methylcytosine, O2-methylthymine, O4-methylthymine or O6-methylguanine [Micrococcus luteus]
Cofactors: no absolute cofactor requirement [Micrococcus luteus]
Metals and ions: Mg2+ (no obligatory requirement, but addition of 1.5 mM MgCl2 causes stimulation in the catalytic activity 2fold) [Micrococcus luteus]; Mg2+ (stimulated by 1.5 mM MgCl2) [Escherichia coli]
Activators (+): spermidine (stimulates activity) [Escherichia coli]; spermine (stimulates activity) [Escherichia coli]
Inhibitors (-): CaCl2 [Micrococcus luteus]; resistant to product inhibition by free 3-methyladenine [Escherichia coli]; N-ethylmaleimide [Escherichia coli, Micrococcus luteus]; NaCl [Escherichia coli]; p-mercuribenzoate [Micrococcus luteus]
Specific activity: 0.000375 µmol/min/mg [Micrococcus luteus]
Molecular weight: 22000 Da (gel filtration, Svedberg equation) [Micrococcus luteus]
Thermal stability: 50 °C (65 min time for 50% inactivation) [Escherichia coli]; 50 °C (3.5 min, 50% inactivation) [Micrococcus luteus]; 60 °C (heat stable, retains 40% of its original activity after 2 min incubation) [Micrococcus luteus]
Stability: very unstable [Micrococcus luteus]
Storage: -20°C, stored in 50% glycerol, undergoes complete inactivation in 3-4 weeks [Micrococcus luteus]

Bjelland, S.; Seeberg, E. Different efficiencies of the Tag and AlkA DNA glycosylases from Escherichia coli in the removal of 3-methyladenine from single-stranded DNA (1996), FEBS Lett., 397, 127-129.
Organisms: Escherichia coli
Natural substrates and products: alkylated DNA + H2O -> 3-methyladenine + 7-methylguanine + O2-methylthymine + O2-methylcytosine + DNA (induced by cell exposure to sublethal doses of alkylating agents, important role in the excision of base damage from single-stranded regions transiently formed in DNA during transcription and replication)
Substrates and products: alkylated DNA + H2O -> 3-methyladenine + 7-methylguanine + O2-methylthymine + O2-methylcytosine + DNA
Molecular weight: 31400 Da

Yamagata, Y.; Odawara, K.; Tomita, K.; Nakabeppu, Y.; Sekiguchi, M. Crystallization and preliminary X-ray diffraction studies of 3-methyladenine-DNA glycosylase II from Escherichia coli (1988), J. Mol. Biol., 204, 1055-1056.
Organisms: Escherichia coli
Natural substrates and products: alkylated DNA + H2O -> 3-methyladenine + 7-methylguanine + O2-methylthymine + O2-methylcytosine + DNA
Molecular weight: 31400 Da
Crystal structure: sitting drop method of vapour diffusion, monoclinic space group C2, a = 58.6 A, b = 76.8 A, c = 62.2 A

Bjelland, S.; Birkeland, N.K.; Benneche, T.; Volden, G.; Seeberg, E. DNA glycosylase activities for thymine residues oxidized in the methyl group are functions of the AlkA enzyme in Escherichia coli (1994), J. Biol. Chem., 269, 30489-30495.
Organisms: Escherichia coli
Natural substrates and products: alkylated DNA + H2O -> 3-methyladenine + 7-methylguanine + O2-methylthymine + O2-methylcytosine + DNA (DNA repair enzyme, inducible base excision repair pathway of DNA alkylation damage)
Substrates and products: alkylated DNA + H2O -> 3-methyladenine + 7-methylguanine + O2-methylthymine + O2-methylcytosine + DNA; enzyme also excises thymine residues oxidized in the methyl group like 5-formyluracil and 5-hydroxymethyluracil
KM: 0.00000014 mM for alkylated DNA (pH 7.5, 37°C, excision of 5-hydroxymethyluracil, denatured DNA); 0.0000044 mM for alkylated DNA (pH 7.5, 37°C, excision of 5-hydroxymethyluracil); 0.0000108 mM for alkylated DNA (pH 7.5, 37°C, excision of 3-methyladenine)
Specific activity: 0.0247 µmol/min/mg
Storage: -70°C, purified enzyme remains stable for more than 4 years when stored in 20% glycerol,

Schaerer, O.D.; Ortholand, J.Y.; Ganesan, A.; Ezaz-Nikpay, K.; Verdine, G.L. Specific binding of the DNA repair enzyme AlkA to a pyrrolidine-based inhibitor (1995), J. Am. Chem. Soc., 117, 6623-6624.
Organisms: Escherichia coli
Natural substrates and products: alkylated DNA + H2O -> 3-methyladenine + 7-methylguanine + O2-methylthymine + O2-methylcytosine + DNA (DNA repair enzyme, inducible base excision repair pathway of DNA alkylation damage)
Substrates and products: alkylated DNA + H2O -> 3-methyladenine + 7-methylguanine + O2-methylthymine + O2-methylcytosine + DNA
Inhibitors (-): Pyrrolidine-containing oligonucleotide

Matijasevic, Z.; Stering, A.; Niu, T.Q.; Austin-Ritchie, P.; Ludlum, D.B. Release of sulfur mustard-modified DNA bases by Escherichia coli 3-methyladenine DNA glycosylase II (1996), Carcinogenesis, 17, 2249-2252.
Organisms: Escherichia coli
Natural substrates and products: alkylated DNA + H2O -> 3-methyladenine + 7-methylguanine + O2-methylthymine + O2-methylcytosine + DNA
Substrates and products: alkylated DNA + H2O -> 3-methyladenine + 7-methylguanine + O2-methylthymine + O2-methylcytosine + DNA (calf thymus DNA); with sulfur mustard treated DNA as substrate enzyme releases 7-hydroxyethylthioethyl guanine and 3-hydroxyethylthioethyl adenine, can also release carboxyethylate purines from DNA
Molecular weight: 31000 Da (SDS-PAGE)
Purification: purified from an overproducing strain
Application: medicine (sulfur mustard, or mustard gas, bis-(2-chloroethyl)sulfide is carcinogenic to humans, acutely toxic to the skin, repiratory tract and eyes and causes a delayed bone marrow depression, knowledge of the DNA damage caused by this agent and the cellular defenses against this damage are of fundamental importance)

Yamagata, Y.; Kato, M.; Odawara, K.; Tokuno, Y.; Nakashima, Y.; Matsushima, N.; Yasumura, K.; Tomita, K.; Ihara, K.; Fujii, Y.; Nakabeppu, Y.; Sekiguchi, M.; Fujii, S. Three-dimensional structure of a DNA repair enzyme, 3-methyladenine DNA glycosylase II, from Escherichia coli (1996), Cell, 86, 311-319.
Organisms: Escherichia coli
Natural substrates and products: alkylated DNA + H2O -> 3-methyladenine + 7-methylguanine + O2-methylthymine + O2-methylcytosine + DNA
Variants: D238N (site-directed mutagenesis); W218A (site-directed mutagenesis)
Crystal structure: crystal structure of AlkA solved with the multiple isomorphous replacement method, crystals grown with sitting-drop vapor-diffusion technique, space group P2(1), cell dimensions a = 58.61 A, b = 76.93 A, c = 62.27 A
Purification: purified from overproducing strains DH1 and HB101, harboring plasmid pYN3070

Borys, E.; Kusmierek, J.T. Endogenous and exogenous DNA lesions recognized by N-alkylpurine-DNA glycosylases (1998), Acta Biochim. Pol., 45, 579-586.
Organisms: Escherichia coli, Escherichia coli JM105
Protein: JM105 [Escherichia coli, Escherichia coli JM105]
Natural substrates and products: alkylated DNA + H2O -> 3-methyladenine + 7-methylguanine + O2-methylthymine + O2-methylcytosine + DNA [Escherichia coli, Escherichia coli JM105]
Substrates and products: enzyme cleaves pBR322 and pAlk10 plasmids, excises adducts formed by chloroacetaldehyde, acrolein and croton aldehyde but is not able to excise malionaldehyde and bulky p-benzochinone adducts [Escherichia coli, Escherichia coli JM105]
Purification: purified from strain JM105 harboring pAlk10 plasmid [Escherichia coli]
Names used: ALK [Escherichia coli]; AlkA protein [Escherichia coli]

Cerda, S.R.; Turk, P.W.; Thor, A.D.; Weitzman, S.A. Altered expression of the DNA repair protein, N-methylpurine-DNA glycosylase (MPG) in breast cancer (1998), FEBS Lett., 431, 12-18.
Organisms: Homo sapiens
Protein: human
Natural substrates and products: alkylated DNA + H2O -> 3-methyladenine + 7-methylguanine + O2-methylthymine + O2-methylcytosine + DNA
Substrates and products: removes N-alkylpurine damage, unrepaired DNA damage leads to carcinogenesis, cell death, and aging, also releases 1,N6-ethenoadenine
Source tissue: epithelial cell (normal, malignant and immortalized breast cells); MCF-7 cell; MCF10A cell (immortalized, non-transformed breast epithelial cell line); MDA-MB-231 cell; T47D cell
Molecular weight: 32000 Da (SDS-PAGE)
Cloning: construction of recombinant GST-MPG fusion proteins
Application: medicine (MPG overexpression is paradoxically associated with increased suspectibility to DNA damage, up-regulation of this gene may suggest a functional role in breast carcinogenesis, animal models using transgenic mice overexpressing the enzyme are being developed to determine the in vivo role of MPG in breast carcinogenesis)

Je, K.H.; Son, J.K.; O'Connor, T.R.; Lee, C.S. Hepsulfam induced DNA adducts and its excision repair by bacterial and mammalian 3-methyladenine DNA glycosylases (1998), Mol. Cells, 8, 691-697.
Organisms: Escherichia coli, Homo sapiens, Rattus norvegicus
Protein: human [Homo sapiens]; rat [Rattus norvegicus]
Natural substrates and products: alkylated DNA + H2O -> 3-methyladenine + 7-methylguanine + O2-methylthymine + O2-methylcytosine + DNA [Escherichia coli, Homo sapiens, Rattus norvegicus]
Substrates and products: excises N7 guanine adducts completely, also capable of removing normal base residues from DNA [Escherichia coli]; fails to excise N7 guanine adducts [Homo sapiens, Rattus norvegicus]
Purification: recombinant protein, purified from Escherichia coli [Homo sapiens, Rattus norvegicus]
Names used: AlkA protein [Escherichia coli]

Kim, N.K.; Lee, S.H.; Cha, K.Y.; Seo, J.S. Tissue-specific expression and activation of N-methylpurine-DNA glycosylase in thymic carcinomas of transgenic mice expressing the SV40 large T-antigen gene (1998), Mol. Cells, 8, 383-387.
Organisms: Mus musculus
Protein: mouse; transgenic mouse lines SVT125, 127 and 248, expressing the SV40 large T-antigen gene
Natural substrates and products: alkylated DNA + H2O -> 3-methyladenine + 7-methylguanine + O2-methylthymine + O2-methylcytosine + DNA
Source tissue: brain; heart; kidney; lung; muscle; ovary; stomach; thymus (thymic carcinoma)

Roy, R.; Biswas, T.; Hazra, T.K.; Roy, G.; Grabowski, D.T.; Izumi, T.; Srinivasan, G.; Mitra, S. Specific interaction of wild-type and truncated mouse N-methylpurine-DNA glycosylase with ethenoadenine-containing DNA (1998), Biochemistry, 37, 580-589.
Organisms: Mus musculus
Protein: mouse
Natural substrates and products: alkylated DNA + H2O -> 3-methyladenine + 7-methylguanine + O2-methylthymine + O2-methylcytosine + DNA
Substrates and products: 1,N6-ethenoadenine residues in alkylated DNA + H2O -> ethenoadenine + DNA; removes also N-alkylpurines and cyclic ethenoadducta of adenine, guanine and cytosine
KM: 0.00004-0.001 mM for 1,N6-ethenoadenine residues in alkylated DNA (pH 8.3, 37°C, release of 1,N6-ethenoadenine, wild type enzyme); 0.00006-0.0013 mM for 1,N6-ethenoadenine residues in alkylated DNA (pH 8.3, 37°C, release of 1,N6-ethenoadenine, truncated mutant N-DELTA100C-DELTA18)
kcat: 0.01 s-1 for 1,N6-ethenoadenine residues in alkylated DNA (pH 8.3, 37°C, release of 1,N6-ethenoadenine, truncated mutant N-DELTA100C-DELTA18); 0.0167 s-1 for 1,N6-ethenoadenine residues in alkylated DNA (pH 8.3, 37°C, release of 1,N6-ethenoadenine, wild-type)
Cloning: truncated MPG polypeptides expressed in Escherichia coli using vector pRSET, full length MPG protein cloned in eukaryotic baculovirus expression vector pVL1393 and host Sf9 insect cells used for expression
Purification: recombinant protein, expressed from baculovirus

Masaoka, A.; Terato, H.; Kobayashi, M.; Honsho, A.; Ohyama, Y.; Ide, H. Enzymatic repair of 5-formyluracil. I. Excision of 5-formyluracil site-specifically incorporated into oligonucleotide substrates by alka protein (Escherichia coli 3-methyladenine DNA glycosylase II) (1999), J. Biol. Chem., 274, 25136-25143.
Organisms: Escherichia coli, Escherichia coli MV1161
Protein: MV1161 [Escherichia coli, Escherichia coli MV1161]
Natural substrates and products: alkylated DNA + H2O -> 3-methyladenine + 7-methylguanine + O2-methylthymine + O2-methylcytosine + DNA (inducible pathway for repair of DNA damaged by simple alkylating agents such as methylmethanesulfonate and N-methyl-N'-nitro-N-nitrosoguanidine) [Escherichia coli, Escherichia coli MV1161]
Substrates and products: alkylated DNA + H2O -> 3-methyladenine + 7-methylguanine + O2-methylthymine + O2-methylcytosine + DNA [Escherichia coli, Escherichia coli MV1161]; repairs 5-formyluracil, a major thymine lesion produced by reactive oxygen radicals and photosensitized oxidation, 5-hydroxymethyluracil, another major thymine methyl oxidation product, is not a substrate [Escherichia coli, Escherichia coli MV1161]
KM: 0.000021 mM for alkylated DNA (pH 8.0, 37°C, excision of 5-formyluracil) [Escherichia coli]; 0.00003 mM for alkylated DNA (pH 8.0, 37°C, excision of 7-methylguanine) [Escherichia coli]
Names used: AlkA protein [Escherichia coli]

Terato, H.; Masaoka, A.; Kobayashi, M.; Fukushima, S.; Ohyama, Y.; Yoshida, M.; Ide, H. Enzymatic repair of 5-formyluracil. II. Mismatch formation between 5-formyluracil and guanine during dna replication and its recognition by two proteins involved in base excision repair (AlkA) and mismatch repair (MutS) (1999), J. Biol. Chem., 274, 25144-25150.
Organisms: Escherichia coli, Escherichia coli AB1157
Protein: AB1157 [Escherichia coli, Escherichia coli AB1157]
Natural substrates and products: alkylated DNA + H2O -> 3-methyladenine + 7-methylguanine + O2-methylthymine + O2-methylcytosine + DNA (DNA repair enzyme, inducible base excision repair pathway of DNA alkylation damage) [Escherichia coli, Escherichia coli AB1157]
Substrates and products: alkylated DNA + H2O -> 3-methyladenine + 7-methylguanine + O2-methylthymine + O2-methylcytosine + DNA [Escherichia coli, Escherichia coli AB1157]; repairs 5-formyluracil, a major thymine lesion produced by reactive oxygen radicals and photosensitized oxidation, 5-hydroxymethyluracil, another major thymine methyl oxidation product, is not a substrate [Escherichia coli, Escherichia coli AB1157]
Inhibitors (-): prior complex formation between mismatch repair protein MutS and a heteroduplex containing an 5-formyluracil-guanine mispair inhibits the activity of AlkA to 5-formyluracil [Escherichia coli]
Names used: AlkA protein [Escherichia coli]

Wyatt, M.D.; Allan, J.M.; Lau, A.Y.; Ellenberger, T.E.; Samson, L.D. 3-Methyladenine DNA glycosylases: structure, function, and biological importance (1999), Bioessays, 21, 668-676.
Organisms: Arabidopsis thaliana, Escherichia coli, Homo sapiens, Mus musculus, Rattus norvegicus, Saccharomyces cerevisiae, Schizosaccharomyces pombe
Protein: human [Homo sapiens]; mouse [Mus musculus]; rat [Rattus norvegicus]; yeast [Saccharomyces cerevisiae]; fission yeast [Schizosaccharomyces pombe]
Natural substrates and products: alkylated DNA + H2O -> 3-methyladenine + 7-methylguanine + O2-methylthymine + O2-methylcytosine + DNA [Mus musculus, Escherichia coli, Homo sapiens, Rattus norvegicus, Saccharomyces cerevisiae, Arabidopsis thaliana, Schizosaccharomyces pombe]
Substrates and products: releases 3-methyladenine, 3-methylguanine, 7-methylguanine, 7-(2-chloroethyl)guanine, 7-(2-hydroxyethyl)guanine, 1,N6-ethenoadenine, hypoxanthine, and guanine from damaged and normal DNA, adenine, thymine, cytosine,3-ethenoguanine, 8-oxoguanine, 7-(2-ethoxyethyl)guanine, O2-methylthymine, and O2-methylcytosine are not released [Saccharomyces cerevisiae]; releases 3-methyladenine, 3-methylguanine, 7-methylguanine, O2-methylthymine, O2-methylcytosine, 7-(2-chloroethyl)guanine, 7-(2-hydroxyethyl)guanine, 7-(2-ethoxyethyl)guanine, 1,N6-ethenoadenine, hypoxanthine, adenine, guanine, thymine and cytosine from damaged and normal DNA, 3-ethenoguanine and 8-oxoguanine are not released [Escherichia coli]
Crystal structure: AAG complexed to DNA [Homo sapiens]
Names used: AAG [Mus musculus, Homo sapiens]; MAG [Saccharomyces cerevisiae]

Hollis, T.; Ichikawa, Y.; Ellenberger, T. DNA bending and a flip-out mechanism for base excision by the helix-hairpin-helix DNA glycosylase, Escherichia coli AlkA (2000), EMBO J., 19, 758-766.
Organisms: Escherichia coli
Protein: alkA (P04395)
Natural substrates and products: alkylated DNA + H2O -> 3-methyladenine + 7-methylguanine + O2-methylthymine + O2-methylcytosine + DNA (DNA repair enzyme, inducible base excision repair pathway of DNA alkylation damage)
Substrates and products: alkylated DNA + H2O -> 3-methyladenine + 7-methylguanine + O2-methylthymine + O2-methylcytosine + DNA
Inhibitors (-): DNA containing 1-azaribose
Crystal structure: 2.5 A crystal structure colmplexed to DNA, crystals belong to space group P3(1)21, cell dimensions a = B = 82.4 A and c = 199.7 A
Names used: AlkA protein; helix-hairpin-helix DNA glycosylase

Roy, R.; Biswas, T.; Lee, J.C.; Mitra, S. Mutation of a unique aspartate residue abolishes the catalytic activity but not substrate binding of the mouse N-methylpurine-DNA glycosylase (MPG) (2000), J. Biol. Chem., 275, 4278-4282.
Organisms: Homo sapiens, Mus musculus
Protein: human [Homo sapiens]; mouse [Mus musculus]
Natural substrates and products: alkylated DNA + H2O -> 3-methyladenine + 7-methylguanine + O2-methylthymine + O2-methylcytosine + DNA [Mus musculus, Homo sapiens]
Specific activity: 0.00000008 µmol/min/mg (mutant Asn-152, expressed in Escherichia coli) [Mus musculus]; 0.000005 µmol/min/mg (mutant Asn-252, expressed in Escherichia coli) [Mus musculus]; 0.000007 µmol/min/mg (mutant Asn-255 and Asn-231, expressed in Escherichia coli) [Mus musculus]; 0.000009 µmol/min/mg (mutant Asn-259, expressed in Escherichia coli) [Mus musculus]; 0.00001 µmol/min/mg (mutant Asn-260, expressed in Escherichia coli) [Mus musculus]; 0.000013 µmol/min/mg (mutant Asn-112, expressed in Escherichia coli) [Mus musculus]; 0.000014 µmol/min/mg (wild-type Ndelta100Cdelta18, expressed in Escherichia coli) [Mus musculus]; 0.000018 µmol/min/mg (mutant Asn-310, expressed in Escherichia coli) [Mus musculus]
Variants: D112N (site-directed mutagenesis) [Mus musculus]; D152N (site-directed mutagenesis) [Mus musculus]; D252N (site-directed mutagenesis) [Mus musculus]; D259N (site-directed mutagenesis) [Mus musculus]; D260N (site-directed mutagenesis) [Mus musculus]; D310N (site-directed mutagenesis) [Mus musculus]
Cloning: cloned and expressed in Escherichia coli BL21(DE3) [Mus musculus]
Purification: recombinant protein, expressed in Escherichia coli [Mus musculus]
Names used: MPG [Mus musculus, Homo sapiens]

Birkeland, N.K.; Anensen, H.; Knaevelsrud, I.; Kristoffersen, W.; Bjoras, M.; Robb, F.T.; Klungland, A.; Bjelland, S. Methylpurine DNA glycosylase of the hyperthermophilic archaeon Archaeoglobus fulgidus (2002), Biochemistry, 41, 12697-12705.
Organisms: Archaeoglobus fulgidus, Escherichia coli
Natural substrates and products: alkylated DNA + H2O -> 3-methyladenine + 7-methylguanine + O2-methylthymine + O2-methylcytosine + DNA [Escherichia coli, Archaeoglobus fulgidus]
Substrates and products: alkylated DNA + H2O -> 3-methyladenine + 3-methylguanine + 7-methyladenine + 7-methylguanine + DNA [Archaeoglobus fulgidus]; excises alkylated bases only [Archaeoglobus fulgidus]
Metals and ions: Ca2+ (2 mM CaCl2, enzyme activity 103%) [Archaeoglobus fulgidus]; Mg2+ [Escherichia coli]; Mg2+ (2 mM MgSO4, enzyme activity 112%) [Archaeoglobus fulgidus]; Mn2+ (2 mM MnCl2, enzyme activity 102%) [Archaeoglobus fulgidus]; Zn2+ (0.1 mM ZnSO4, enzyme activity 114%) [Archaeoglobus fulgidus]
Activators (+): 3-Methyladenine (5 mM, enzyme activity 110%) [Archaeoglobus fulgidus]; 3-Methylguanine (5 mM, enzyme activity 120%) [Archaeoglobus fulgidus]
Inhibitors (-): resistant to product inhibition by free 3-methyladenine [Archaeoglobus fulgidus, Escherichia coli]; p-hydroxymercuribenzoate [Archaeoglobus fulgidus]; ZnSO4 (2 mM, enzyme activity 23%) [Archaeoglobus fulgidus]
Specific activity: specific activity 1100 pmol of 3-methyladenine released/mg of protein, 6.7 mg protein/4 ml [Archaeoglobus fulgidus]
Molecular weight: 34250 Da (predicted from nucleotide sequence) [Archaeoglobus fulgidus]; 40000 Da (recombinant protein, expressed in Escherichia coli, SDS-PAGE) [Archaeoglobus fulgidus]
pH optimum: 5.2 [Archaeoglobus fulgidus]
Temperature optimum: 65-75 °C [Archaeoglobus fulgidus]
Temperature range: 20-80 °C [Archaeoglobus fulgidus]
Thermal stability: 45 °C (activity reduced by 50%) [Archaeoglobus fulgidus]; 90 °C (60% enzyme activity retained after incubation for 1 h) [Archaeoglobus fulgidus]
Cloning: gene afalkA, AF2117 ORF cloned and overexpressed in Escherichia coli, gene function suppresses the alkylation sensitivity in Escherichia coli tag alkA double mutants [Archaeoglobus fulgidus]
Names used: MPG [Archaeoglobus fulgidus]

Biswas, T.; Clos, L.J.2nd.; SantaLucia, J.Jr.; Mitra, S.; Roy, R. Binding of specific DNA base-pair mismatches by N-methylpurine-DNA glycosylase and its implication in initial damage recognition (2002), J. Mol. Biol., 320, 503-513.
Organisms: Mus musculus
Protein: mouse
Natural substrates and products: alkylated DNA + H2O -> 3-methyladenine + 7-methylguanine + O2-methylthymine + O2-methylcytosine + DNA (binds mismatch base-pairs in DNA)
Substrates and products: alkylated DNA + H2O -> 3-methyladenine + 7-methylguanine + O2-methylthymine + O2-methylcytosine + DNA
Cloning: MPG deletion mutant N-DELTA100C-DELTA18 overexpressed in Escherichia coli
Purification: recombinant protein, expressed in Escherichia coli
Names used: MPG

Saparbaev, M.; Langouet, S.; Privezentzev, C.V.; Guengerich, F.P.; Cai, H.; Elder, R.H.; Laval, J. 1,N(2)-ethenoguanine, a mutagenic DNA adduct, is a primary substrate of Escherichia coli mismatch-specific uracil-DNA glycosylase and human alkylpurine-DNA-N-glycosylase (2002), J. Biol. Chem., 277, 26987-26993.
Organisms: Homo sapiens
Protein: human
Natural substrates and products: alkylated DNA + H2O -> 3-methyladenine + 7-methylguanine + O2-methylthymine + O2-methylcytosine + DNA
Substrates and products: 1,N6-ethenoadenine residues in alkylated DNA + H2O -> ethenoadenine + DNA; removes N-alkylpurine damage, unrepaired DNA damage leads to carcinogenesis, cell death, and aging, also releases 1,N6-ethenoadenine
KM: 0.000024 mM for 1,N6-ethenoadenine residues in alkylated DNA (pH 7.5, 37°C, excision of 1, N6-ethenoadenine)
kcat: 0.000833 s-1 for 1,N6-ethenoadenine residues in alkylated DNA (pH 7.5, 37°C, excision of1, N6-ethenoadenine)
Names used: alkylpurine-DNA-N-glycosylase; ANPG

Teale, M.; Symersky, J.; DeLucas, L. 3-Methyladenine-DNA glycosylase II: the crystal structure of an AlkA-hypoxanthine complex suggests the possibility of product inhibition (2002), Bioconjug. Chem., 13, 403-407.
Organisms: Escherichia coli
Natural substrates and products: alkylated DNA + H2O -> 3-methyladenine + 7-methylguanine + O2-methylthymine + O2-methylcytosine + DNA
Substrates and products: removes alkylation damage from duplex and single stranded DNA
Crystal structure: hanging drop vapor difusion crystallization, space group P2(1), unit-cell parameters are a = 58.17, b = 76.27, c = 61.69, alpha = gamma = 90°, beta = 109.98°

Terato, H.; Masaoka, A.; Asagoshi, K.; Honsho, A.; Ohyama, Y.; Suzuki, T.; Yamada, M.; Makino, K.; Yamamoto, K.; Ide, H. Novel repair activities of AlkA (3-methyladenine DNA glycosylase II) and endonuclease VIII for xanthine and oxanine, guanine lesions induced by nitric oxide and nitrous acid (2002), Nucleic Acids Res., 30, 4975-4984.
Organisms: Escherichia coli, Escherichia coli MV1161
Protein: MV1161 [Escherichia coli, Escherichia coli MV1161]
Natural substrates and products: alkylated DNA + H2O -> 3-methyladenine + 7-methylguanine + O2-methylthymine + O2-methylcytosine + DNA [Escherichia coli, Escherichia coli MV1161]
Substrates and products: alkylated DNA, treated with N-methyl-N'-nitro-N-nitrosoguanidine + H2O -> ? [Escherichia coli, Escherichia coli MV1161]; also capable to relase xanthine and oxanine, guanine lesions induced by nitrosation [Escherichia coli, Escherichia coli MV1161]
KM: 0.000031 mM for alkylated DNA, treated with N-methyl-N'-nitro-N-nitrosoguanidine (pH 7.5, 37°C, excision of 7-methylguanine) [Escherichia coli]; 0.000053 mM for alkylated DNA, treated with N-methyl-N'-nitro-N-nitrosoguanidine (pH 7.5, 37°C, excision of xanthine) [Escherichia coli]

Fishel, M.L.; Seo, Y.R.; Smith, M.L.; Kelley, M.R. Imbalancing the DNA base excision repair pathway in the mitochondria; targeting and overexpressing N-methylpurine DNA glycosylase in mitochondria leads to enhanced cell killing (2003), Cancer Res., 63, 608-615.
Organisms: Homo sapiens
Protein: human; MDA-MB231
Natural substrates and products: alkylated DNA + H2O -> 3-methyladenine + 7-methylguanine + O2-methylthymine + O2-methylcytosine + DNA (short-patch base excision repair pathway, repair of alkylation and oxidative DNA damage)
Substrates and products: alkylated DNA + H2O -> 3-methyladenine + 7-methylguanine + O2-methylthymine + O2-methylcytosine + DNA; removes also hypoxanthine and 1,N6-ethenoadenine
Localisation: mitochondrion
Source tissue: MDA-MB-231 cell
Cloning: overexpressed in MDA-MB231 breast cancer cell line
Application: medicine (overexpression of MPG can result in increased kill of tumor cells using lower doses of harmful alkylating agents such as temozolomide and cross-linking agents such as cisplatin, use of lower doses of chemotherapeutic agents, which will decrease the emergence of drug-resistant tumor cells and decrease the need fro stem-cell support, leading to an increased patient response and a better quality of life for the patient)
Names used: MPG

Wozniak, K.; Blasiak, J. Nickel impairs the repair of UV- and MNNG-damaged DNA (2004), Cell. Mol. Biol. Lett., 9, 83-94.
Organisms: Homo sapiens
Natural substrates and products: enzyme is involved in DNA excision repair
Inhibitors (-): Ni2+ (0.001 mM)
Source tissue: lymphocyte